MNXR193397: 3-hydroxyacyl-CoA dehydrogenase

Reaction: NADH (MNXM10) + 3-oxo-2-propylpentanoyl-CoA (MNXM1132475) + H(+) (MNXM1) = (3S)-3-hydroxy-2-propylpentanoyl-CoA (MNXM1132474) + NAD(+) (MNXM8)
Mass and charge balanced.
Compounds:
- NADH (MNXM10; chebi:57945), C21H27N7O14P2, charge -2, SMILES NC(=O)C1=CN([C@@H]2O[C@H](COP(=O)([O-])OP(=O)([O-])OC[C@H]3O[C@@H](N4C=NC5=C4N=CN=C5N)[C@H](O)[C@@H]3O)[C@@H](O)[C@H]2O)C=CC1
- 3-oxo-2-propylpentanoyl-CoA (MNXM1132475; metacycM:CPD-23633), C29H44N7O18P3S, charge -4, SMILES CCCC(C(=O)CC)C(=O)SCCNC(=O)CCNC(=O)[C@H](O)C(C)(C)COP(=O)([O-])OP(=O)([O-])OC[C@H]1O[C@@H](N2C=NC3=C2N=CN=C3N)[C@H](O)[C@@H]1OP(=O)([O-])[O-]
- H(+) (MNXM1; mnx:PROTON), H, charge 1, SMILES [H+]
- (3S)-3-hydroxy-2-propylpentanoyl-CoA (MNXM1132474; metacycM:CPD-23632), C29H46N7O18P3S, charge -4, SMILES CCCC(C(=O)SCCNC(=O)CCNC(=O)[C@H](O)C(C)(C)COP(=O)([O-])OP(=O)([O-])OC[C@H]1O[C@@H](N2C=NC3=C2N=CN=C3N)[C@H](O)[C@@H]1OP(=O)([O-])[O-])[C@@H](O)CC
- NAD(+) (MNXM8; chebi:57540), C21H26N7O14P2, charge -1, SMILES NC(=O)C1=CC=C[N+]([C@@H]2O[C@H](COP(=O)([O-])OP(=O)([O-])OC[C@H]3O[C@@H](N4C=NC5=C4N=CN=C5N)[C@H](O)[C@@H]3O)[C@@H](O)[C@H]2O)=C1
EC numbers: 1.1.1.35 (3-hydroxyacyl-CoA dehydrogenase)

The same reaction in each source database:
- MetaCyc RXN-21767: (3S)-3-hydroxy-2-propylpentanoyl-CoA + NAD+ => 3-oxo-2-propylpentanoyl-CoA + NADH + H+
